Reaction: CoA + 1,2-Diacyl-sn-glycerol = Glyceride + Dehydroacyl-CoA
Not balanced or not checked.
Compounds:
- CoA (MNXM727276; chebi:57287), C21H32N7O16P3S, charge -4, SMILES CC(C)(COP(=O)([O-])OP(=O)([O-])OC[C@H]1O[C@@H](N2C=NC3=C2N=CN=C3N)[C@H](O)[C@@H]1OP(=O)([O-])[O-])[C@@H](O)C(=O)NCCC(=O)NCCS
- 1,2-Diacyl-sn-glycerol (MNXM738571; seedM:cpd11423), C5H6O5*2, charge 0, SMILES [*]C(=O)OCC(CO)OC([*])=O
- Glyceride (MNXM733610; seedM:cpd01297), C4H7O4*, charge 0, SMILES [*]C(=O)OCC(O)CO
- Dehydroacyl-CoA (MNXM741125; seedM:cpd11707), C24H33N7O17P3S*, charge -4, SMILES [*]/C=C/C(=O)SCCNC(=O)CCNC(=O)[C@H](O)C(C)(C)COP(=O)([O-])OP(=O)([O-])OC[C@H]1O[C@@H](N2C=NC3=C(N)N=CN=C32)[C@H](O)[C@@H]1OP(=O)([O-])[O-]

The same reaction in each source database:
- ModelSEED: Glyceride + Dehydroacyl-CoA = CoA + 1,2-Diacyl-sn-glycerol

Names: 2,3-Dehydroacyl-CoA:2-acylglycerol O-acyltransferase; R03756; 2-acylglycerol O-acyltransferase
EC numbers: 2.3.1.22 (2-acylglycerol O-acyltransferase)
Source identifiers: ModelSEED rxn06475
MetaNetX MNXR148339
